N(6),N(6)-dimethyl-L-lysyl(79)-[histone H3] (cpd42906) in ModelSEED biochemistry

Formed in:
- S-Adenosyl-L-methionine + N(6)-methyl-L-lysyl(79)-[histone H3] <=> S-Adenosyl-homocysteine + H+ + N(6),N(6)-dimethyl-L-lysyl(79)-[histone H3] (rxn54853)
Consumed in:
- S-Adenosyl-L-methionine + N(6),N(6)-dimethyl-L-lysyl(79)-[histone H3] <=> S-Adenosyl-homocysteine + H+ + N(6),N(6),N(6)-trimethyl-L-lysyl(79)-[histone H3] (rxn54854)